MNXR188545: Nucleoside triphosphate pyrophosphorylase (ctp)

Reaction: CMP (MNXM1103302) + diphosphate (MNXM11) + H(+) (MNXM1) = CTP (MNXM1103718) + H2O (WATER)
Mass and charge balanced.
EC numbers: 3.6.1; 3.6.1.-; 3.6.1.65 ((d)CTP diphosphatase); 3.6.1.8 (ATP diphosphatase); 3.6.1.9 (nucleotide diphosphatase)

The same reaction in each source database:
- BiGG NTPP4 (Nucleoside triphosphate pyrophosphorylase (ctp)): CMP C9H12N3O8P + H+ + Diphosphate = CTP C9H12N3O14P3 + H2O H2O
- KEGG R00515 (CTP diphosphohydrolase (diphosphate-forming); CTP pyrophosphohydrolase): CTP + H2O <=> CMP + Diphosphate
- MetaCyc RXN0-383: CTP + H2O => H+ + CMP + diphosphate
- Rhea 27762: CTP + H2O = CMP + diphosphate + H(+)
- SABIO-RK 454: H2O + CTP = Diphosphate + CMP
- ModelSEED rxn00367 (CTP diphosphohydrolase (diphosphate-forming); CTP pyrophosphohydrolase; Nucleoside triphosphate pyrophosphorylase (ctp); R00515; ctp pyrophosphorylase): H2O + CTP = PPi + CMP + 2 H+
- VMH NTPP4: Water + CTP => h + Diphosphate + CMP
